Organism: Mus musculus
Assembly: Heterotrimer

Components:
Eif4a2 (Eukaryotic initiation factor 4A-II, UniProt P10630), 1 copy
Eif4e (Eukaryotic translation initiation factor 4E, UniProt P63073), 1 copy
Eif4g1 (Eukaryotic translation initiation factor 4 gamma 1, UniProt Q6NZJ6), 1 copy

EC: 3.6.4.13
Evidence: biological system reconstruction evidence based on inference from background scientific knowledge used in manual assertion (ECO:0005547)
References: PMID 19239892, PMID 29169064

Complex: Eukaryotic translation initiation factor 4F, EIF4A2 and EIF4G1 variant
Complex Portal accession: CPX-5862
Also called: eIF4F; Eukarytoic initiation factor eIF4F

Eukaryotic translation initiation factor 4F (eIF4F) consists of three subunits, eIF4A, eIF4E, and eIF4G. Cap-dependent translation initiation commences with the binding of the cap structure (m7GTP) found at the 5 prime end of mRNA to eIF4E subunit. The eIF4F complex then loads mRNAs onto the 40S ribosomal subunit together with eIF3. Subunit eIF4A is an ATP-dependent RNA helicase involved in cap recognition and is required for mRNA binding to ribosome. eIF4G subunit serves as a scaffold for eIF4A and eIF4E subunits.

Properties: eIF4F complex assembly is partly coordinated by mTORC1 (CPX-4473).

Gene Ontology: eukaryotic translation initiation factor 4F complex (GO:0016281); translation initiation factor activity (GO:0003743); translational initiation (GO:0006413)